Grn (MGI:MGI:95832)
Organism: Mus musculus
Type: Gene Ontology causal activity model

Annotated activities:
- Grn acts causally upstream of or within regulation of lysosome organization [mutant phenotype: PMID 28728022]
- Grn acts causally upstream of or within locomotory exploration behavior [mutant phenotype: PMID 28728022]
- Grn acts causally upstream of or within lysosomal protein catabolic process (occurs in neuron) [mutant phenotype: PMID 28728022]
- Grn acts causally upstream of or within positive regulation of epithelial cell proliferation (occurs in trophectoderm) [direct assay: PMID 15901638]
- Grn acts causally upstream of or within blastocyst hatching [direct assay: PMID 15901638]
- Grn acts causally upstream of or within embryo implantation [direct assay: PMID 15901638]
- Grn acts causally upstream of or within retina development in camera-type eye [mutant phenotype: PMID 28728022]
- Grn acts causally upstream of or within negative regulation of hydrolase activity (occurs in brain; occurs in lysosome; input Hexb; input Ctsb; input Dpp7; input Hexa) [mutant phenotype: PMID 28728022]
- Grn has protein binding; input Comp [physical interaction: PMID 17307734]
Other statements:
- Grn (located in extracellular region (part of embryo; part of epiblast cell)) [direct assay: PMID 15901638]
- Grn (located in extracellular region (part of trophectoderm; part of trophectodermal cell)) [direct assay: PMID 15901638]
- Grn (located in extracellular region (part of trophectodermal cell; part of embryo)) [direct assay: PMID 15901638]
- Grn (located in mitochondrion (part of brain)) [high throughput direct assay: PMID 14651853]
- Grn (located in mitochondrion (part of heart)) [high throughput direct assay: PMID 14651853]
- Grn (located in mitochondrion (part of liver)) [high throughput direct assay: PMID 14651853]
- Grn (located in mitochondrion (part of metanephros)) [high throughput direct assay: PMID 14651853]